SYP-5 compound
Mus musculus, Comparative Toxicogenomics Database, MeSH C000616515

Interactions in context:
- ALDH2 protein affects the reaction [SYP-5 compound affects the reaction [[Formaldehyde affects the susceptibility to lipopolysaccharide, Escherichia coli O111 B4] which affects the expression of HIF1A protein]] (PMID 37638564)
- SYP-5 compound affects the reaction [ALDH2 protein affects the reaction [[Formaldehyde affects the susceptibility to lipopolysaccharide, Escherichia coli O111 B4] which affects the activity of NOS2 protein]] (PMID 37638564)
- SYP-5 compound affects the reaction [ALDH2 protein affects the reaction [[Formaldehyde affects the susceptibility to lipopolysaccharide, Escherichia coli O111 B4] which affects the secretion of IL1B protein]] (PMID 37638564)
- SYP-5 compound affects the reaction [ALDH2 protein affects the reaction [[Formaldehyde affects the susceptibility to lipopolysaccharide, Escherichia coli O111 B4] which affects the secretion of TNF protein]] (PMID 37638564)
- SYP-5 compound affects the reaction [[Formaldehyde affects the susceptibility to lipopolysaccharide, Escherichia coli O111 B4] which affects the expression of HIF1A protein] (PMID 37638564)
- SYP-5 compound affects the reaction [[Formaldehyde affects the susceptibility to lipopolysaccharide, Escherichia coli O111 B4] which affects the secretion of IL1B protein] (PMID 37638564)
- SYP-5 compound affects the reaction [[Formaldehyde affects the susceptibility to lipopolysaccharide, Escherichia coli O111 B4] which affects the activity of NOS2 protein] (PMID 37638564)
- SYP-5 compound affects the reaction [[Formaldehyde affects the susceptibility to lipopolysaccharide, Escherichia coli O111 B4] which affects the secretion of TNF protein] (PMID 37638564)

Effects on cell and tissue processes:
- SYP-5 compound affects the reaction [ALDH2 protein affects the reaction [[Formaldehyde affects the susceptibility to lipopolysaccharide, Escherichia coli O111 B4] which affects cellular respiration]], in RAW 264.7 Cells (PMID 37638564)
- SYP-5 compound affects the reaction [[Formaldehyde affects the susceptibility to lipopolysaccharide, Escherichia coli O111 B4] which affects cellular respiration], in RAW 264.7 Cells (PMID 37638564)
- SYP-5 compound affects the reaction [ALDH2 protein affects the reaction [[Formaldehyde affects the susceptibility to lipopolysaccharide, Escherichia coli O111 B4] which affects glycolytic process]], in RAW 264.7 Cells (PMID 37638564)
- SYP-5 compound affects the reaction [[Formaldehyde affects the susceptibility to lipopolysaccharide, Escherichia coli O111 B4] which affects glycolytic process], in RAW 264.7 Cells (PMID 37638564)
- SYP-5 compound affects the reaction [ALDH2 protein affects the reaction [[[Formaldehyde affects the susceptibility to lipopolysaccharide, Escherichia coli O111 B4] which affects nitric oxide metabolic process] which affects the abundance of Nitric Oxide]], in RAW 264.7 Cells (PMID 37638564)
- SYP-5 compound affects the reaction [[[Formaldehyde affects the susceptibility to lipopolysaccharide, Escherichia coli O111 B4] which affects nitric oxide metabolic process] which affects the abundance of Nitric Oxide], in RAW 264.7 Cells (PMID 37638564)
